Target: NEK4
Organism: Homo sapiens
Identifier: P51957
Protein name: Serine/threonine-protein kinase Nek4

Regulation collected from pathway and interaction resources:
Transcription factors without a cited paper, each regulates transcription of NEK4: E2F1 [PAZAR, RegNetwork, TRED, DoRothEA confidence A]

Intercellular roles and location: intracellular, receptor